Organism: Pseudomonas aeruginosa PAO1
Location: Cytoplasmic
General function: metabolic process, oxidation-reduction process
Specific function: oxidoreductase activity, acting on the aldehyde or oxo group of donors, NAD or NADP as acceptor, oxidoreductase activity

## Reactions
2-Me-Branched-234-Sat-FALD + NAD+ + Water => 2-Me-Branched-234-Sat-FA + NADH + Hydrogen ion
Odd-Straight-Chain-234-Sat-FALD + NAD+ + Water => Odd-Straight-Chain-234-Sat-FA + NADH + Hydrogen ion
Aldehydes + NAD+ + Water => Carboxylates + NADH + Hydrogen ion
Aldehydes + NADP+ + Water => Carboxylates + NADPH + Hydrogen ion

## Gene Ontology
Function: oxidoreductase activity, acting on the aldehyde or oxo group of donors, NAD or NADP as acceptor; oxidoreductase activity
Process: metabolic process; oxidation-reduction process

Protein: probable aldehyde dehydrogenase (PA4899)